A KEGG module

Required orthologs, block by block:
1) insulin receptor (INSR, CD220, K04527) Genes: human INSR.
2) insulin receptor substrate 1 (IRS1, K16172) Genes: human IRS1.
3) complex of phosphatidylinositol-4,5-bisphosphate 3-kinase catalytic subunit alpha/beta/delta (PIK3CA_B_D, K00922) + phosphoinositide-3-kinase regulatory subunit alpha/beta/delta (PIK3R1_2_3, K02649) Genes: human PIK3CA, PIK3CB, PIK3CD, PIK3CG, P3R3URF-PIK3R3, PIK3R5, PIK3R1, PIK3R2, PIK3R3.
4) RAC serine/threonine-protein kinase (AKT, K04456) Genes: human AKT3, AKT1, AKT2.
5) forkhead box protein O1 (FOXO1, K07201) or forkhead box protein O3 (FOXO3, K09408) Genes: human FOXO1, FOXO3.

Logical definition:
K04527 K16172 K00922+K02649 K04456 (K07201,K09408)

Name of this module: PI3K-Akt signaling
KEGG module M00676
Type: Functional set
This entry has been withdrawn from the current release.
